Regulon: LndYR regulon
Organism: Streptomyces avermitilis MA-4680
Source: RegPrecise 3
Regulator type: Transcription factor
Size: 4 genes in 1 operons
Method: comparative genomics reconstruction; positions are relative to the first gene's start codon
Biological process: Antibiotic resistance
Regulator family: GntR/Others
Regulator locus tag: SAV_4065
Regulog: LndYR - Streptomycetaceae

Regulated operons:
Operon lndYR-lndWA-lndWP-lndWP
  Site: CTTTCACTACTCAATTAGTGAAAG at -25 (score 5.9)
  lndYR (SAV_4065): Transcriptional regulator of landomycin production, GntR family
  lndWA (SAV_4066): Landomycin ABC transporter, ATP-binding protein
  lndWP (SAV_4067): Landomycin ABC transporter, permease protein
  lndWP (SAV_4068): Landomycin ABC transporter, permease protein
